# N5-Phenyl-L-glutamine
KEGG compound C20843
Also called: gamma-Glutamylanilide

[Properties]
- Formula: C11H14N2O3
- Exact mass: 222.1004
- Mol weight: 222.24

[Reactions]
- ATP + L-Glutamate + Aniline <=> ADP + Orthophosphate + N5-Phenyl-L-glutamine (R10772, EC 6.3.1.18)
- N5-Phenyl-L-glutamine + H2O <=> L-Glutamate + Aniline (R11561, EC 3.5.1.123)

[Cross-references]
- PubChem: 254741309
